RBFOX2
Type: protein
Organism: Homo sapiens
Identifier: O43251
Protein name: RNA binding protein fox-1 homolog 2

Curated causal relations that act on it:
1. IKBKB (Inhibitor of nuclear factor kappa-B kinase subunit beta) up-regulates the activity of RBFOX2 by phosphorylation.
  Evidence (PMID 20686657; Homo sapiens): Phosphorylation of RTA by IKKbeta increases RTA transcriptional activity and consequently viral mRNA production.
2. MAPK1 (Mitogen-activated protein kinase 1) acts, with unknown effect, on RBFOX2 by phosphorylation at Thr7 (tPGYHGFP).
  Evidence (PMID 22028470; Mus musculus): We have optimized a chemical genetic system using analog-sensitive ERK2, a form of ERK2 engineered to use an analog of adenosine 5'-triphosphate (ATP), to tag and isolate ERK2 substrates in vitro. This approach identified 80 proteins phosphorylated by ERK2, 13 of which are known ERK2 substrates. With this improved methodology, we detected 98 sites directly phosphorylated by ERK2 on 80 proteins from NIH 3T3-L1 fibroblasts. Thirteen of these proteins are known substrates and the rest represent previously unknown kinase/substrate interactions. (table1)